Molybdopterin biosynthesis in Escherichia coli O1:K1 / APEC

Class: Cofactor biosynthesis

Member: Cyclic pyranopterin monophosphate synthase, gene moaC (Ecok1_06710), UniProt A1A925, EC 4.6.1.17
  (8S)-3',8-cyclo-7,8-dihydroguanosine 5'-triphosphate = cyclic pyranopterin phosphate + diphosphate [RHEA:49580]
  Function: Catalyzes the conversion of (8S)-3',8-cyclo-7,8-dihydroguanosine 5'-triphosphate to cyclic pyranopterin monophosphate (cPMP).
  Evidence for the pathway: by sequence model
